vestitol and sativan biosynthesis

Organisms with evidence: Medicago sativa, Lotus japonicus
Source: PlantCyc 17.0

Identifier: PWY-5729
Pathway class: Isoflavonoid Biosynthesis
Linked pathways: (-)-medicarpin -> (-)-medicarpin biosynthesis
Expected taxonomic range: Embryophyta
References: PMID 16996502, 10066819, 17001495

Summary:
Sativan is an isoflavan derived from medicarpin, a pterocarpan plant defense compound found in a number of leguminous plants including Medicago sativa, and several species from the genus Trigonella. Medicarpin, sativan, and vestitol, an isoflavan intermediate in the sativan biosynthetic pathway, have all been classified as phytoalexins that are up-regulated by fungal attacks or other stresses. All three exhibit anti-fungal properties, with both vestitol and sativan inhibiting H. carbonum mycelial growth slightly better than medicarpin. Vestitol was also identified as a major feeding deterrent for Costelytra zealandica larvae in Lotus pedunculatus. The specific reactions involved in generating sativan and its isoflavan precursor, vestitol, have remained uncharacterized for some time even though a hypothetical pathway connecting them was proposed many years ago. Labeling studies confirmed that both of these isoflavans could be produced from medicarpin in Medicago sativa. But, the first enzyme in this pathway, pterocarpan reductase (PTR), was only recently characterized in Lotus corniculatus var. japonicus (L.japonicus). Although some early studies were not able to find any evidence of medicarpin within the family Loteae, (-)-vestitol, the biologically relevant enantiomer, was produced by recombinant purified PTR protein [PMID 16996502]. Interestingly, the genes encoding this enzyme were found by sequence similarity to phenylcoumaran benzylic ester reductase (PCBER) from Populus trichocarpa (AJ005803) based on the recognition that the cleavage of the dihydrofuran ring of medicarpin resembles the cleavage of a comparable ring in lignan [PMID 16996502] catalyzed by PCBER [PMID 10066819]. There is evidence for the reverse reaction, and labeled forms of vestitol can also be converted into medicarpin in M. sativa. However, preliminary evidence suggests that a different enzyme might perform this function since this activity was not observed in recombinant L. japonicus PTR protein [PMID 16996502]. The next hypothesized step in sativan biosynthesis requires the activity of a 2'-O-methyltransferase to directly convert vestitol to sativan. To date, a few type I O-methyltransferases (IOMTs) isolated from Medicago truncatula act on vestitol in vitro. However, they appear to prefer to methylate at the 4'-position and 7-position, and there is no conclusive proof that they can methylate at the 2'-position of vestitol [PMID 17001495]. Consequently, additional work may be needed to identify the enzymes that perform this task in vivo. There is clear evidence that vestitol and sativan levels rise in response to specific biological insults, such as Helminthosporium turcicum Pass. inoculation of Lotus corniculatus and application of an elicitor from the non-pathogenic Verticillium albo-atrum to Medicago sativa. Several enzymes that act upstream of medicarpin show increased activity in response to biotic stress [PMID 16667295, 11164575], which could explain the elevated levels of these defensive isoflavan compounds. But, direct regulation of enzymes downstream of medicarpin could also contribute. One of the IOMTs from M.truncatula that might possibly convert vestitol to sativan, MtIOMT5, is transcriptionally up-regulated following treatment with the fungal leaf spot pathogen Phoma medicaginis [PMID 17001495] but further work will be required to characterize the expression and activity patterns of PTR proteins.

Reactions in order:
1. H+ + (-)-medicarpin + NADPH => (-)-vestitol + NADP+ (EC 1.3.1; RXN-8936)
   enzyme: pterocarpan reductase [Lotus japonicus], encoded by PTR1; evidence: PMID 10066819, 16996502, 11164575. Note: Recombinant PTR1 from Lotus corniculatus var. japonicus (L.japonicus) can catalyze the conversion of medicarpin to vestitol in vitro in the presence of NADPH. Interestingly, the cDNA encoding this enzyme was found by sequence similarity to phenylcoumaran benzylic ester reductase (PCBER) from Populus trichocarpa (AJ005803) based on the recognition that the cleavage of the dihydrofuran ring of medicarpin resembles the cleavage of a comparable ring in lignan catalyzed by PCBER. Three other PTR family members were identified using the same criteria. PTR1 exhibited only about 33% of the activity of PTR2 (AB265590). But, like PTR2, it exhibited the most stereospecificity since it only acted on the (-)-medicarpin in a racemic mixture and only produces the biologically relevant (-)-vestitol enantiomer. PTR3 (AB265591) and PTR4, (AB265592) only had 0.1% and 0.2% of the pterocarpan reductase activity measured for PTR2, and they used both enantiomers of medicarpin to produce both enantiomers of vestitol. The authors noted that PCBER, which is somewhat more identical in sequence to PTR3 and PTR4 than to PTR1 and PTR2, also fails to exhibit enantiospecificity. The presence of the PTR enzymes might give new insights into the metabolic profile of L. japonicus. Some early studies were not able to find any evidence of medicarpin within the family Loteae, but this will need to be revisited in L. japonicus and any other family members with homologous enzymes given the demonstrated ability of these enzymes to use medicarpin as a substrate. There is also evidence for the reverse reaction, and labeled forms of vestitol can also be converted into medicarpin in M.sativa. However, preliminary evidence suggests that a different enzyme might perform this function since no evidence for PTR1-catalyzed conversion of vestitol to medicarpin was observed. Vestitol production is increased in L. japonicus following treatment with reduced glutathione. Transcripts for three enzymes in the isoflavonoid biosynthesis I that are upstream of vestitol biosynthesis, namely 2-hydroxyisoflavanone synthase (IFS), isoflavone 2?-hydroxylase (I2?H) and isoflavone reductase, all rise in response to elicitation. Further work will be required to determine if changes occur in PTR1 transcript, protein, or protein activity levels in response to biological insults.
   enzyme: pterocarpan reductase [Lotus japonicus], encoded by PTR2; evidence: PMID 10066819, 16996502, 11164575. Note: Recombinant PTR2 from Lotus corniculatus var. japonicus (L.japonicus) can catalyze the conversion of medicarpin to vestitol in vitro in the presence of NADPH. Interestingly, the cDNA encoding this enzyme was found by sequence similarity to phenylcoumaran benzylic ester reductase (PCBER) from Populus trichocarpa (AJ005803) based on the recognition that the cleavage of the dihydrofuran ring of medicarpin resembles the cleavage of a comparable ring in lignan catalyzed by PCBER. Three other PTR family members were identified using the same criteria. PTR2 exhibited the most activity, with about two times more activity than PTR1 (AB265589). These two family members both showed stereospecificity since they only acted on the (-)-medicarpin in a racemic mixture and only produces the biologically relevant (-)-vestitol enantiomer. Meanwhile, PTR3 (AB265591) and PTR4, (AB265592) only had 0.1% and 0.2% of the pterocarpan reductase activity measured for PTR2, and they used both enantiomers of medicarpin to produce both enantiomers of vestitol. The authors noted that PCBER, which is somewhat more identical in sequence to PTR3 and PTR4 than to PTR1 and PTR2, also fails to exhibit enantiospecificity. The presence of the PTR enzymes might give new insights into the metabolic profile of L. japonicus. Some early studies were not able to find any evidence of medicarpin within the family Loteae, but this will need to be revisited in L. japonicus and any other family members with homologous enzymes given the demonstrated ability of these enzymes to use medicarpin as a substrate. There is also evidence for the reverse reaction, and labeled forms of vestitol can also be converted into medicarpin in M.sativa. However, preliminary evidence suggests that a different enzyme might perform this function since no evidence for PTR2-catalyzed conversion of vestitol to medicarpin was observed. Vestitol production is increased in L. japonicus following treatment with reduced glutathione. Transcripts for three enzymes in the isoflavonoid biosynthesis I that are upstream of vestitol biosynthesis, namely 2-hydroxyisoflavanone synthase (IFS), isoflavone 2'-hydroxylase (I2'H) and isoflavone reductase, all rise in response to elicitation.. Further work will be required to determine if changes occur in PTR2 transcript, protein, or protein activity levels in response to biological insults.
2. S-adenosyl-L-methionine + (-)-vestitol => H+ + (-)-sativan + S-adenosyl-L-homocysteine (EC 2.1.1; RXN-8937)
   no enzyme is linked to this step in the database

Genes (2): PTR1, PTR2
